Organism: Vibrio campbellii (strain ATCC BAA-1116)

Sub-pathway: ADP-L-glycero-beta-D-manno-heptose from D-glycero-beta-D-manno-heptose 7-phosphate
Step 1 of 4: Bifunctional protein HldE, gene hldE (VIBHAR_00868), UniProt A7MWN3, EC 2.7.1.167, 2.7.7.70
  D-glycero-beta-D-manno-heptose 7-phosphate + ATP = D-glycero-beta-D-manno-heptose 1,7-bisphosphate + ADP + H(+) [RHEA:27473]
  D-glycero-beta-D-manno-heptose 1-phosphate + ATP + H(+) = ADP-D-glycero-beta-D-manno-heptose + diphosphate [RHEA:27465]
  Evidence for the pathway: by sequence model
Step 3 of 4: Bifunctional protein HldE, gene hldE (VIBHAR_00868), UniProt A7MWN3, EC 2.7.1.167, 2.7.7.70
  D-glycero-beta-D-manno-heptose 7-phosphate + ATP = D-glycero-beta-D-manno-heptose 1,7-bisphosphate + ADP + H(+) [RHEA:27473]
  D-glycero-beta-D-manno-heptose 1-phosphate + ATP + H(+) = ADP-D-glycero-beta-D-manno-heptose + diphosphate [RHEA:27465]
  Function: Catalyzes the phosphorylation of D-glycero-D-manno-heptose 7-phosphate at the C-1 position to selectively form D-glycero-beta-D-manno-heptose-1,7-bisphosphate.
  Function: Catalyzes the ADP transfer from ATP to D-glycero-beta-D-manno-heptose 1-phosphate, yielding ADP-D-glycero-beta-D-manno-heptose.
  Evidence for the pathway: by sequence model
Step 4 of 4: ADP-L-glycero-D-manno-heptose-6-epimerase, gene hldD (VIBHAR_00682), UniProt A7MSM1, EC 5.1.3.20
  ADP-D-glycero-beta-D-manno-heptose = ADP-L-glycero-beta-D-manno-heptose [RHEA:17577]
  Cofactors: NADP(+)
  Function: Catalyzes the interconversion between ADP-D-glycero-beta-D-manno-heptose and ADP-L-glycero-beta-D-manno-heptose via an epimerization at carbon 6 of the heptose.
  Evidence for the pathway: by sequence model

Pathway: ADP-L-glycero-beta-D-manno-heptose biosynthesis (nucleotide-sugar biosynthesis) in Vibrio campbellii (strain ATCC BAA-1116).
